# Blood coagulation factor VIII
KEGG drug group DG00170

Class:
* Blood modifier agent
* DG02016  Hemostatics
* DG02014  Blood coagulation accelerant
* DG02013  Blood coagulation factor

Members:
* D08798  Freeze-dried human blood-coagulation factor VIII  <JP>
* D05401  Octocog alfa (INN); Octocog alfa (genetical recombination) (JAN)
* D05409  Rurioctocog alfa (genetical recombination) (JAN)  <JP>
* D08232  Moroctocog alfa (INN)
* D10227  Turoctocog alfa (INN); Turoctocog alfa (genetical recombination) (JAN)  <JP>
* D10539  Efraloctocog alfa (genetical recombination) (JAN)  <JP>
* D10758  Turoctocog alfa pegol (genetical recombination) (JAN)  <JP>
* D10759  Damoctocog alfa pegol (INN); Damoctocog alfa pegol (genetical recombination) (JAN)  <JP>
* D10760  Rurioctocog alfa pegol (genetical recombination) (JAN)  <JP>
* D10771  Octocog beta (genetical recombination) (JAN)  <JP>
* D10818  Lonoctocog alfa (INN); Lonoctocog alfa (genetical recombination) (JAN)  <JP>
* D10830  Efmoroctocog alfa (INN)
* D10831  Susoctocog alfa (INN); Susoctocog alfa (genetical recombination) (JAN)  <JP>
* D10842  Simoctocog alfa (INN); Simoctocog alfa (genetical recombination) (JAN)  <JP>
* D12441  Efanesoctocog alfa (INN); Efanesoctocog alfa (genetical recombination) (JAN)  <JP>

Comment:
* ATC code: B02BD02
